Organism: Homo sapiens

Ligands in cell-cell communication lists:
- EDN1 (Endothelin-1): listed by Ramilowski 2015, iTALK; putative

Receptor: ELTD1